Transport systems of one family in the Transporter Classification Database (Putative transport proteins).

A putative propionate/β-hydroxy- butyrate permease BacteriaPutative propionate permease of Fusobacterium nucleatum (gi 19704150)

Together, these records describe The Unknown IT-2 (UIT2) Family (TC 9.B.49).